SEED subsystem: Lysozyme inhibitors

A group of genes responsible for the production of lysozyme inhibitors present in many Proteobacteria.

Lysozymes (EC 3.2.1.17) hydrolyse the β-(1,4) glycosidic bond between N-acetylmuramic acid and N-acetylglucosamine in peptidoglycan, the major cell wall polymer in the Bacteria. Lysozymes are implicated in defensive and offensive bactericidal systems in a wide range of taxonomically diverse organisms including fungi, protozoa, plants, invertebrate and vertebrate animals and even bacteriophages. Bacteria have in turn evolved mechanisms to evade or subvert this threat, most commonly by peptidoglycan modification. A different bacterial strategy to evade the bactericidal action of lysozyme is the production of lysozyme inhibitors.
The location of the bacterial lysozyme inhibitors either in the periplasm (Inhibitor of vertebrate lysozyme precursor Ivy and Periplasmic lysozyme inhibitor of c-type lysozyme PliC) or anchored to the luminal face of the outer membrane (Membrane-bound lysozyme inhibitor of c-type lysozyme MliC) is consistent with a role in protecting peptidoglycan from hydrolysis by exogenous lysozymes.
Regulation of expression of the lysozyme inhibitors is regulated by the Rcs phosphorelay signal transduction system.